Compound: Deoxypeganine
KEGG compound C10656
Also called: 3-Deoxyvasicine

[Properties]
* Formula: C11H12N2
* Exact mass: 172.1000
* Mol weight: 172.23

[Classification]
* Phytochemical compounds > Alkaloids > Alkaloids derived from tryptophan and anthranilic acid > Quinazoline alkaloids

[Cross-references]
* CAS: 495-59-0
* PubChem: 12839
* KNApSAcK: C00002149
* NIKKAJI: J275.526B
